A human disease entry

[Pathogens]
- Moraxella catarrhalis

The disease described above: Moraxella catarrhalis infection
KEGG disease H01072
Category: Bacterial infectious disease

Moraxella catarrhalis is a gram-negative human mucosal pathogen that is morphologically similar to Neisseria spp. It is found as a common commensal of the nasopharynx and can cause upper respiratory tract infections. The infection presents as otitis media or sinusitis in children and the exacerbation of chronic bronchitis in adults with chronic obstructive pulmonary disease (COPD).

[Classification]
- Genome-based classification of infectious diseases > Bacterial infections > Infections caused by other gamma proteobacteria

[Comment]
- Moraxella catarrhalis is expected to be resistant to beta-lactam antibiotics including penicillin, ampicillin, amoxicillin, and piperacillin [ATC: J01CE01 J01CA04 J01CA01 J01CA12].

[References]
- Gupta N et al. Moraxella catarrhalis as a respiratory pathogen. Indian J Pathol Microbiol 54:769-71 (2011) PMID:22234107 [description, env_factor]
- Enright MC and McKenzie H. Moraxella (Branhamella) catarrhalis--clinical and molecular aspects of a rediscovered pathogen. J Med Microbiol 46:360-71 (1997) PMID:9152030
- Verduin CM et al. Moraxella catarrhalis: from emerging to established pathogen. Clin Microbiol Rev 15:125-44 (2002) PMID:11781271 [description, env_factor, drug]
- Karalus R and Campagnari A. Moraxella catarrhalis: a review of an important human mucosal pathogen. Microbes Infect 2:547-59 (2000) PMID:10865200 [description, env_factor]
